MNXR181881: aldehyde dehydrogenase [NAD(P)+]

Reaction: (8Z,11Z,14Z)-eicosatrienoate (MNXM1370278) + NADPH (MNXM738702) = NADP(+) (MNXM5) + Palustradienal (MNXM7620) + H2O (WATER)
Not balanced or not checked.
Compounds:
- (8Z,11Z,14Z)-eicosatrienoate (MNXM1370278; chebi:71589), C20H33O2, charge -1, SMILES CCCCC/C=C\C/C=C\C/C=C\CCCCCCC(=O)[O-]
- NADPH (MNXM738702; chebi:57783), C21H26N7O17P3, charge -4, SMILES NC(=O)C1=CN([C@@H]2O[C@H](COP(=O)([O-])OP(=O)([O-])OC[C@H]3O[C@@H](N4C=NC5=C4N=CN=C5N)[C@H](OP(=O)([O-])[O-])[C@@H]3O)[C@@H](O)[C@H]2O)C=CC1
- NADP(+) (MNXM5; chebi:58349), C21H25N7O17P3, charge -3, SMILES NC(=O)C1=CC=C[N+]([C@@H]2O[C@H](COP(=O)([O-])OP(=O)([O-])OC[C@H]3O[C@@H](N4C=NC5=C4N=CN=C5N)[C@H](OP(=O)([O-])[O-])[C@@H]3O)[C@@H](O)[C@H]2O)=C1
- Palustradienal (MNXM7620; chebi:81595), C20H30O, charge 0, SMILES CC(C)C1=CC2=C(CC1)[C@@]1(C)CCC[C@@](C)(C=O)[C@@H]1CC2
- H2O (WATER; mnx:WATER), H2O, charge 0, SMILES [H]O[H]
EC numbers: 1.2.1.5 (aldehyde dehydrogenase [NAD(P)(+)])

The same reaction in each source database:
- ModelSEED rxn36570 (aldehyde dehydrogenase [NAD(P)+]; ALDEHYDE-DEHYDROGENASE-NADORNOP+-RXN.c.metaexp.CPD-8120_CPD-8716_NADP_NADPH; ALDH; aldehyde:NAD(P)+ oxidoreductase): H2O + NADP + 2 H+ + Palustradienal = NADPH + 8,11,14-Icosatrienoate
